BRAF mutations promote the activation of this pathway and tumorigenesis
Management of BRAF Gene Alterations in Metastatic Colorectal Cancer: From Current Therapeutic Strategies to Future Perspectives. Hiroyuki Takeda, et al. Front Oncol. 2021;11:602194. PMC8027060, F1

BRAF mutations promote the activation of this pathway and tumorigenesis. The molecular-targeted drugs developed to date for BRAF-mutated CRC are shown alongside the cascade.

Possible Homo sapiens genes, matched automatically to the figure's text: EGFR, HRAS, KRAS, NRAS, BRAF, MAP2K1, MAP2K2, MAPK3, MAPK1
